Pathway figure: Metabolic and (B) regulatory analyses of diseased-derived and healthy-derived samples
Paper: Population-Genomic Insights into Variation in Prevotella intermedia and Prevotella nigrescens Isolates and Its Association with Periodontal Disease. Yifei Zhang, et al. Front Cell Infect Microbiol. 2017;7:409. PMC5613308, F5

Caption: (A) Metabolic and (B) regulatory analyses of diseased-derived and healthy-derived samples. The gene labels in the small pathway groups are orange (only exist in disease samples) or pink (only exist in healthy samples). The labels colored in purple and green represent the specific genes only exist in Pi-disease and Pn-disease.
